Reaction: alpha-meroacyl-1-AMP (MNXM10673) + Carboxy hexacosanoyl-CoA (MNXM2219) + H2O (WATER) = CO2 (MNXM13) + CoA (MNXM727276) + AMP (MNXM728294) + alpha-meroacyl-1-mycolate (MNXM8290)
Not balanced or not checked.
Compounds:
- alpha-meroacyl-1-AMP (MNXM10673; seedM:cpd16906)
- Carboxy hexacosanoyl-CoA (MNXM2219; biggM:chexccoa)
- H2O (WATER; mnx:WATER), H2O, charge 0, SMILES [H]O[H]
- CO2 (MNXM13; chebi:16526), CO2, charge 0, SMILES O=C=O
- CoA (MNXM727276; chebi:57287), C21H32N7O16P3S, charge -4, SMILES CC(C)(COP(=O)([O-])OP(=O)([O-])OC[C@H]1O[C@@H](N2C=NC3=C2N=CN=C3N)[C@H](O)[C@@H]1OP(=O)([O-])[O-])[C@@H](O)C(=O)NCCC(=O)NCCS
- AMP (MNXM728294; chebi:456215), C10H12N5O7P, charge -2, SMILES NC1=NC=NC2=C1N=CN2[C@@H]1O[C@H](COP(=O)([O-])[O-])[C@@H](O)[C@H]1O
- alpha-meroacyl-1-mycolate (MNXM8290; seedM:cpd16899)

The same reaction in each source database:
- ModelSEED: H2O + carboxy hexacosanoyl-CoA + alpha-meroacyl-1-AMP = CoA + CO2 + AMP + alpha-meroacyl-1-mycolate

Names: Mycolic-Acid-Condensation; MYCON1

Source identifiers: ModelSEED rxn13507
MetaNetX MNXR137548
